# mediator of RNA polymerase II transcription subunit 23
KEGG ortholog K15166
Symbol: MED23

[Diseases]
- Autosomal recessive intellectual developmental disorder (H00768)

[Functional classification]
- KEGG Orthology (KO) > Brite Hierarchies > Protein families: genetic information processing > Transcription machinery
- Transcription machinery > Eukaryotic type > RNA polymerase II system > Mediator complex > Other mediators

[Genes in model organisms]
- Homo sapiens (human): MED23
- Mus musculus (house mouse): Med23
- Drosophila melanogaster (fruit fly): MED23
- Caenorhabditis elegans (nematode): sur-2
- Arabidopsis thaliana (thale cress): AT1G23230
- Rattus norvegicus (rat): Med23
- Danio rerio (zebrafish): med23
- Oryza sativa japonica (Japanese rice): 4330633

[References]
- Baek HJ et al. Human Mediator enhances basal transcription by facilitating recruitment of transcription factor IIB during preinitiation complex assembly. J Biol Chem 281:15172-81 (2006) doi:10.1074/jbc.M601983200
